MNXR177135: RXN-8251.c

Reaction: UNKNOWN (MNXM1104964) = hygrine (MNXM737553)
Not balanced or not checked.
Compounds:
- UNKNOWN (MNXM1104964; seedM:cpd28297)
- hygrine (MNXM737553; chebi:46750), C8H15NO, charge 0, SMILES CC(=O)C[C@H]1CCCN1C

The same reaction in each source database:
- ModelSEED rxn24721 (RXN-8251.c): Hygrine = UNKNOWN
